Hierarchy: Bioactive Peptides
KEGG BRITE hierarchy br08005

## Neuropeptides
Tachykinin
  C16094  Substance P
  C16095  Neuropeptide K
  C16096  Neuropeptide gamma
  C16097  Neurokinin A
  C16098  Neurokinin B
  C16099  Endokinin A/B
  C16100  Endokinin C
  C16101  Endokinin D
Neurotensin
  C01836  Neurotensin
  C15868  Neuromedin N
Feeding-related peptide
  C16025  Ghrelin
  C15901  Galanin
  C16046  Galanin-like peptide
  C16102  Obestatin
  C16027  Cocaine- and amphetamine-regulated transcript (1-39)
  C16029  Cocaine- and amphetamine-regulated transcript (42-89)
  C16103  Agouti related protein (87-132)
  C16030  Melanin-concentrating hormone
  C16031  Neuropeptide GE
  C16104  Neuropeptide EI
  C16105  Orexin A
  C16106  Orexin B
  C15869  Neuromedin U
  C16107  Neuromedin S
  C15949  Neuropeptide Y
  C16032  Neuropeptide W-30
  C16033  Neuropeptide W-23
  C16034  Neuropeptide B-29
  C16035  Neuropeptide B-23
  C15865  Neuromedin B
  C16036  Neuropeptide S
Endogenous opioid peptide
  C16037  Leumorphin
  C01574  Dynorphin A
  C16135  Dynorphin B
  C16039  Neoendorphin alpha
  C16040  Neoendorphin beta
  C16041  Leu-enkephalin
  C11684  Met-enkephalin
  C16042  Met-enkephalin-Arg-Gly-Leu
  C16043  Met-enkephalin-Arg-Phe
  C16108  Adrenorphin
  C15890  Endomorphin-1
  C15891  Endomorphin-2
  C16044  Nociceptin
  C15871  Nocistatin
Other neuropeptides
  C16109  RFamide-related peptide 1
  C16045  RFamide-related peptide 2
  C16110  RFamide-related peptide 3
  C16111  Neuropeptide AF
  C16112  Neuropeptide FF

## Cardiovascular peptides
Angiotensin
  C00873  Angiotensin I
  C02135  Angiotensin II
  C15848  Angiotensin III
  C15849  Angiotensin IV
  C15851  Angiotensin (1-9)
  C15850  Angiotensin (1-7)
  C15852  Angiotensin (1-5)
Bradykinin
  C16008  T-kinin
  C01505  Kallidin
  C00306  Bradykinin
Fibrinopeptide
  C00952  Fibrinopeptide A
  C02404  Fibrinopeptide B
Natriuretic peptide
  C16000  Urodilatin
  C16003  Atrial natriuretic peptide
  C16004  Brain natriuretic peptide
  C16005  C-Type natriuretic peptide
Guanylin
  C16006  Uroguanylin
  C16007  Guanylin
Endothelin
  C16009  Big endothelin
  C16010  Endothelin-1
  C16012  Endothelin-2
  C16013  Endothelin-3
Urotensin
  C16076  Urotensin I
  C16016  Urotensin II
Adrenomedullin
  C16127  Adrenomedullin
  C16128  Adrenomedullin-2
  C18198  Proadrenomedullin N-terminal 20 peptide

## Calcium-regulating peptides
Thyroid peptide hormone
  C06865  Calcitonin
  C16125  Calcitonin gene-related peptide 1
  C16126  Calcitonin gene-related peptide 2
parathyroid peptide hormone
  C16051  Parathyroid hormone
Others
  C15876  Katacalcin
  C16129  Calcitonin receptor-stimulating peptide 1
  C16052  Parathyroid hormone-related peptide (1-36)
  C16053  Tuberoinfundibular peptide of 39 residues

## Pituitary hormones
Anterior pituitary hormone
  C18181  Growth hormone
  C18182  Thyroid stimulating hormone
  C18183  Luteinizing hormone
  C18184  Follicle stimulating hormone
Posterior pituitary hormone
  C00746  Oxytocin
  C13662  Arg-vasopressin
  C07105  Lys-vasopressin
  C16077  Neurophysin I
  C16078  Neurophysin II
Proopiomelanocortin-derived peptide
  C02017  Corticotropin
  C16134  Corticotropin-like intermediary peptide
  C16017  Endorphin alpha
  C02210  Endorphin beta
  C16018  Endorphin gamma
  C16019  Lipotropin beta
  C16020  Lipotropin gamma
  C02758  Melanotropin alpha
  C16136  Melanotropin beta
  C16137  Melanotropin gamma

## Hypothalamic hormones
Corticotropin-releasing hormone
  C16079  Corticotropin releasing hormone
  C16080  Urocortin I
  C16081  Urocortin II
  C16082  Urocortin III
Gonadotropin-releasing hormone
  C07607  Gonadotropin-releasing hormone I
  C16084  Gonadotropin-releasing hormone II
Growth hormone-releasing hormone / Somatostatin
  C16085  Growth hormone-releasing hormone
  C16021  Somatostatin-28
  C16022  Somatostatin-14
  C16023  Cortistatin-29
  C16024  Cortistatin-17
Thyrotropin-releasing hormone
  C03958  Thyrotropin-releasing hormone
Prolactin-releasing peptide
  C16086  Prolactin-releasing peptide-31
  C16087  Prolactin-releasing peptide-20
Pituitary adenylate cyclase-activating peptide
  C16088  Pituitary adenylate cyclase-activating peptide-38
  C16089  Pituitary adenylate cyclase-activating peptide-27
Metastin
  C16090  Metastin
  C16091  Kisspeptin-14
  C16092  Kisspeptin-13
  C16093  Kisspeptin-10

## Pancreatic peptides
Insulin / C-peptide
  C00723  Insulin
  C16120  C-peptide
  C16131  Insulin-like growth factor I
  C16132  Insulin-like growth factor II
Relaxin
  C16121  Relaxin-1
  C16122  Relaxin-2
  C16123  Relaxin-3
  C16124  Relaxin-like factor
Glucagon
  C01501  Glucagon
  C16048  Glucagon-like peptide 1
  C16049  Glucagon-like peptide 2
  C16050  Glicentin
  C18197  Oxyntomodulin
Amylin
  C16130  Amylin

## Gonadal peptides
Placental peptide
  C18185  Chorionic gonadotropin
  C17813  Activin A
  C18208  Activin AB
  C18209  Activin B
  C18210  Placental lactogen

## Non-endcrine glands secration peptides
Gut peptide
  C18186  Gastrin-14
  C16113  Gastrin-17
  C18187  Gastrin-34
  C16133  Cholecystokinin-33
  C16114  Cholecystokinin-8
  C16115  Gastrin-releasing peptide
  C16047  Motilin
  C15906  Gastric inhibitory polypeptide
  C16117  Pancreatic polypeptide
  C16118  Peptide YY
  C16119  Vasoactive intestinal peptide
  C13523  Secretin
  C15856  Apelin-36
  C15855  Apelin-13
Renal peptide
  C18200  Erythropoietin
Adipocytes secretion peptide
  C18188  Leptin
  C18189  Adiponectin
  C18190  Resistin

## Others
Microbicidal and cytotoxic peptide
  C16054  Defensin alpha-1
  C16055  Defensin alpha-2
  C16056  Defensin alpha-3
  C16057  Defensin alpha-4
  C16058  Defensin alpha-5
  C16059  Defensin beta-1
  C16060  Defensin beta-2
  C16061  Defensin beta-3
  C16062  Defensin beta-4
  C16063  Liver-expressed antimicrobial peptide 1
  C16064  Liver-expressed antimicrobial peptide 2
  C18199  Cathelicidin
Peptide pheromone
  C16065  Thymosin alpha-1
  C16066  Thymosin beta-4
  C16067  Thymosin beta-10
  C16068  Humanin
